Reaction: selenite (MNXM1157) + a reduced ferredoxin [iron-sulfur] cluster (MNXM169) = hydrogenselenide (MNXM1368697) + an oxidized ferredoxin [iron-sulfur] cluster (MNXM178) + H2O (WATER)
Not balanced or not checked.
Compounds:
- selenite (MNXM1157; chebi:18212), O3Se, charge -2, SMILES O=[Se]([O-])[O-]
- a reduced ferredoxin [iron-sulfur] cluster (MNXM169; metacycM:Reduced-ferredoxins), Fe2S2*8, charge 1, SMILES [*][*][Fe+2]1([*][*])[S-2][Fe+3]([*][*])([*][*])[S-2]1
- hydrogenselenide (MNXM1368697; chebi:29317), HSe, charge -1, SMILES [H][Se-]
- an oxidized ferredoxin [iron-sulfur] cluster (MNXM178; metacycM:Oxidized-ferredoxins), Fe2S2*8, charge 2, SMILES [*][*][Fe+3]1([*][*])[S-2][Fe+3]([*][*])([*][*])[S-2]1
- H2O (WATER; mnx:WATER), H2O, charge 0, SMILES [H]O[H]

The same reaction in each source database:
- ModelSEED: H2O + Selenide + Oxidizedferredoxin = Selenite + Reducedferredoxin

Names: R_Hydrogen_sulfide_ferredoxin_oxidoreductase; R_R03600_c

Source identifiers: ModelSEED rxn31438
MetaNetX MNXR179800
